Type: protein
Organism: Homo sapiens

Curated causal relations that act on it:
SOX2 (Transcription factor SOX-2) increases the expression of [this protein] by transcriptional regulation (indirect).
  Evidence (PMID 21531766; Homo sapiens): ID4-mediated SOX2 induction enhanced [this protein] and ABCC6 expression through direct transcriptional regulation, indicating that ID4 regulates the chemoresistance of iGSCs by promoting SOX2-mediated induction of ABC transporters.

Regulated entity: ABCC3
Identifier: O15438
Protein name: ATP-binding cassette sub-family C member 3